Text mining of the figure suggests these Homo sapiens genes: SSB, ATR, ATM, ITCH, WWOX

Caption: Induction of SSBs activates ATR-CHK1 pathway. ATM is activated to mediate ATM-CHK2 response. ATM could phosphorylate ITCH that mediates WWOX ubiquitination and stabilization which together with p-ATM maintains efficient DDR and guard stability of the genome. Inhibition of ATM renders WWOX less active (not shown). Activation of WWOX acts in a feed-forward loop to maintain ATM efficient DDR (16) and possibly ATR checkpoint activation.
Paper: WWOX modulates the ATR-mediated DNA damage checkpoint response. Mohammad Abu-Odeh, et al. Oncotarget. 2016 Jan 26;7(4):4344-4355. PMC4826209, F6
Pathway figure: WWOX modulates the ATR-mediated DNA damage checkpoint response
